sterculate biosynthesis

Organisms with evidence: Sterculia foetida
Source: MetaCyc

Steps:
1. S-adenosyl-L-methionine + a [phospholipid]-oleate => a [phospholipid]-dihydrosterculate + S-adenosyl-L-homocysteine + H+ (EC 2.1.1.79; RXN-7421)
   enzyme: cyclopropane synthase, gene not recorded; activated by oleoyl-CoA; inhibited by oleoyl-CoA
   enzyme: cyclopropane synthase [Sterculia foetida], encoded by SfCPA-FAS
2. a [phospholipid]-dihydrosterculate + oxygen + a reduced unknown electron carrier => a [phospholipid]-sterculate + 2 H2O + an oxidized unknown electron carrier (EC 1.14.19.-; RXN-7422)
   no enzyme is linked to this step in the database

Genes (1): SfCPA-FAS

Identifier: PWY-4942
Synonyms: cyclopropane and cyclopropene fatty acid biosynthesis
Pathway class: Cyclopropane Fatty Acid Biosynthesis
Expected taxonomic range: Embryophyta
References: PMID 11997456, 12562759, 9409147, 21612656

Summary:
General Background

Cyclopropane fatty acids (CPA-FAs), unusual fatty acids containing three-carbon cyclic rings, are found in both bacteria and plants [PMID 9409147]. One striking difference between the bacteria CPA-FAs and the plant CPA-FAs is that the bacteria CPA-FAs are normally esterified at the sn-2 position of phosphatidylethanolamine, whereas the plant CPA-FAs are preferentially esterified at the sn-1 position of phosphatidylcholine. In plants most CPA-FAs are desaturated to cyclopropene fatty acids (CPE-FAs). CPA-FAs and CPE-FAs are distributed across several plant orders, including certain gymnosperms, Malvales, and Sapindales [PMID 21612656].

Plant CPE-FAs may function as anti-fungal agents. Feeding animals with CPE-FA-containing oilseeds, such as cotton seed meal, causes physiological disorders due to the fact that CPE-FAs are strong inhibitors of fatty acid desaturases in animals. There is an interest in both reducing the CPE-FAs contents in feeding oilseeds and increasing the CPE-FAs contents for industrial oleochemical applications.

About This Pathway

Our knowledge of the plant pathway of cyclopropane and cyclopropene biosynthesis mainly came from studies of Sterculia foetida, a tropical tree whose seed oil contains 65-78% CPE-FAs, mainly sterculic acids.

The key enzyme in the pathway is cyclopropane synthase, an enzyme that converts the double bond of oleate to a cyclopropane group. The enzyme does not act of free acids, but on oleate groups incorporated into phosphatidylcholine. In vivo labeling experiments and in vitro enzyme assays indicate that S-adenosylmethionine is the methylene donor for the synthesis of dihydrosterculate from oleate. The synthesized dihydrosterculate was only detected in phosphatidylcholine (predominantly on the sn-1 position), not in other phospholipids. EST profile of the Sterculia foetida cyclopropane synthase indicates a correlation of gene expression and high seed stercuate content.

Dihydrosterculate is further desaturated to sterculate by the enzyme cyclopropane desaturase, which has not been characterized to date. It is interesting to note that even though dihydrosterculate is predominantly esterified at the sn-1 position, sterculate is equally distributed on sn-1 and sn-2 positions of phosphatidylcholine, suggesting that the dihydrosterculate synthesized at the sn-1 position may be removed from the lipid before further desaturation, followed by reincorporation into the sn-2 position.
